epalrestat
Rattus norvegicus, Comparative Toxicogenomics Database, MeSH C038131

Epalrestat results in increased expression of protein:
- Ngf (PMID 9628756)

Epalrestat results in increased secretion of protein:
- Ngf (PMID 9628756)

Interactions in context:
- epalrestat inhibits the reaction [Streptozocin results in decreased expression of NGF protein] (PMID 9628756)

Effects on cell and tissue processes:
- epalrestat analog inhibits the reaction [[Doxorubicin results in increased abundance of Calcium] which results in increased negative regulation of mitochondrial membrane potential], in Myocytes, Cardiac (PMID 37257577)
- epalrestat inhibits the reaction [[Doxorubicin results in increased abundance of Calcium] which results in increased negative regulation of mitochondrial membrane potential], in Myocytes, Cardiac (PMID 37257577)
- epalrestat analog inhibits the reaction [Doxorubicin results in increased positive regulation of apoptotic process], in Myocytes, Cardiac, Cell Line (PMID 37257577)
- epalrestat inhibits the reaction [Doxorubicin results in increased positive regulation of apoptotic process], in Myocytes, Cardiac, Cell Line (PMID 37257577)
